A schematic model depicting the role of Artemis in the cellular response to IR
Artemis Links ATM to G2/M Checkpoint Recovery via Regulation of Cdk1-Cyclin B . Liyi Geng, et al. Mol Cell Biol. 2007 Apr;27(7):2625-2635. PMC1899901, F6

A schematic model depicting the role of Artemis in the cellular response to IR. Dashed line indicates postulated pathway. See the text for additional details.

Text mining of the figure suggests these Homo sapiens genes: ATM, PLK1, CDK1, WEE1
